TRNA-queuosine biosynthesis in Pseudomonas fluorescens (strain SBW25)

Class: tRNA modification

Member: S-adenosylmethionine:tRNA ribosyltransferase-isomerase, gene queA (PFLU_5078), UniProt C3K1N5, EC 2.4.99.17
  7-aminomethyl-7-carbaguanosine(34) in tRNA + S-adenosyl-L-methionine = epoxyqueuosine(34) in tRNA + adenine + L-methionine + 2 H(+) [RHEA:32155]
  Location: Cytoplasm
  Function: Transfers and isomerizes the ribose moiety from AdoMet to the 7-aminomethyl group of 7-deazaguanine (preQ1-tRNA) to give epoxyqueuosine (oQ-tRNA).
  Evidence for the pathway: by sequence model
Member: NADPH-dependent 7-cyano-7-deazaguanine reductase, gene queF (PFLU_1578), UniProt C3K5H2, EC 1.7.1.13
  7-aminomethyl-7-carbaguanine + 2 NADP(+) = 7-cyano-7-carbaguanine + 2 NADPH + 3 H(+) [RHEA:13409]
  Location: Cytoplasm
  Function: Catalyzes the NADPH-dependent reduction of 7-cyano-7-deazaguanine (preQ0) to 7-aminomethyl-7-deazaguanine (preQ1).
  Evidence for the pathway: by sequence model
